Automatic matches of the figure's words to Homo sapiens gene names (unchecked): MLC1, ACTB, ACTA2, LPAR1, ACTG2, CDH5, RHOA, ACTA1, ACTC1, ACTG1

Caption: AM966 reduces pulmonary microvascular cell barrier integrity through LPA1/Gα12/13-mediated phosphorylation of MLC and VE-cadherin. AM966 is ligated to LPA1 and triggers RhoA/Rho kinase pathway, thereby increasing MLC phosphorylation and cytoskeletal rearrangement. AM966 induces phosphorylation of VE-cadherin. Therefore, AM966 increases lung endothelial permeability.
Paper: AM966, an Antagonist of Lysophosphatidic Acid Receptor 1, Increases Lung Microvascular Endothelial Permeability through Activation of Rho Signaling Pathway and Phosphorylation of VE-Cadherin. Junting Cai, et al. Mediators Inflamm. 2017;2017:6893560. PMC5350330, F6
Pathway figure: AM966 reduces pulmonary microvascular cell barrier integrity through LPA1/GA12/13-mediated phosphorylation of MLC and VE-cadherin
